Ppm1d (MGI:MGI:1858214)
GO-CAM causal activity model. Organism: Mus musculus.

Annotated activities:
- Ppm1d acts causally upstream of or within G2/M transition of mitotic cell cycle [mutant phenotype: PMID 11809801]
- Ppm1d acts causally upstream of or within response to bacterium [mutant phenotype: PMID 11809801]
- Ppm1d acts causally upstream of or within DNA damage response, signal transduction by p53 class mediator [direct assay: PMID 21522133]
- Ppm1d has protein serine/threonine phosphatase activity [sequence similarity: PMID 10756097]